Schematic pathways for glycogen synthesis and degradation in Mtm
Enzymes of an alternative pathway of glucose metabolism in obligate methanotrophs. Olga N. Rozova, et al. Sci Rep. 2021;11:8795. PMC8062543, F1

Schematic pathways for glycogen synthesis and degradation in Mtm. alcaliphilum 20Z. The methane oxidation reactions are black colored, the carbon assimilation pathways are green, the carbohydrate metabolism reactions are blue. MMO, methane monooxygenase; MDH, methanol dehydrogenase; FDH, formate dehydrogenase; HPS, hexulose-phosphate synthase; HPI, hexulosephosphate isomerase; PGI, phosphoglucose isomerase; PGM, phosphoglucose mutase; Glk, glucokinase; GntK, gluconate kinase; FruK, fructokinase; UGP, uridine glucopyrophosphorylase; AGP, adenosine glucopyrophosphorylase; GlgA, glycogen synthase; GlgP, glycogen phosphorylase; GlgX, debranching enzyme; TreY, maltooligosyl trehalose synthase; TreZ, trehalohydrolase; MalP, maltodextrin phosphorylases; TreS, trehalose synthase; MalQ, alpha-glucanotransferase; Ams, amylosucrase; Sps, sucrose-phosphate synthase; Spp, sucrose-phosphate phosphatase; GDH, glucose dehydrogenase; Gnl, lactonase. The genome analysis was carried out using NCBI and MicroScope databases (http://www.ncbi.nlm.nih.gov, https://mage.genoscope.cns.fr).
